Expanding the Genetic Blueprint of Wilms Tumor: An Account of 71 Novel Variants across 16 Genes with Novel Implications for Wilms Tumor Pathogenesis
Expanding the Genetic Blueprint of Wilms Tumor: An Account of 71 Novel Variants across 16 Genes with Novel Implications for Wilms Tumor Pathogenesis. Sourabh Kumar, et al. J Indian Assoc Pediatr Surg. 2026;31(3). PMC13271734, F4

Pathway Interactions in Wilms Tumor

Automatic matches of the figure's words to Homo sapiens gene names (unchecked): KRT18, FAS, CTNNB1, MUC16, CNN2, MUC19
